RBM20 structure and potential TTN splicing mechanism(s) regulated by RBM20
RBM20, a potential target for treatment of cardiomyopathy via titin isoform switching. Wei Guo, et al. Biophys Rev. 2018 Feb;10(1):15-25. PMC5803173, F4

RBM20 structure and potential TTN splicing mechanism(s) regulated by RBM20. a Schematic diagram of RBM20 structure. b RBM20 regulatory mechanism through binding to cis-regulatory elements in TTN. c TTN splicing mechanism via the PI3K/Akt/mTOR signaling pathway through regulation of RBM20. EX, exon; RRM, RNA recognition motif-1; RS, arginine/serine-rich domain; ZnF, zinc finger domain; ESS, exon splicing silencer; ISE, intron splicing enhancer; ISS, intron splicing silencer; ss, splice site; Py, polypyrimidine tract

Automatic matches of the figure's words to Homo sapiens gene names (unchecked): RBM20, RRM1, PDK1
